GDP-6-deoxy-alpha-D-altrose (cpd34976) in ModelSEED biochemistry

formula C16H23N5O15P2, charge -2, mass 587.33; SMILES C[C@H]1O[C@H](OP(=O)([O-])OP(=O)([O-])OC[C@H]2O[C@@H](n3cnc4c(=O)[nH]c(N)nc43)[C@H](O)[C@@H]2O)[C@@H](O)[C@H](O)[C@@H]1O; InChIKey LQEBEXMHBLQMDB-AVOXIQDMSA-L

MetaCyc CPD-20462; ChEBI 140433

Consumed in:
- sordaricin + GDP-6-deoxy-alpha-D-altrose <=> GDP + H+ + 4'-O-demethylsordarin (rxn44523, EC 2.4.1.353)
- GDP-6-deoxy-alpha-D-altrose + sordaricin <=> GDP + H+ + 4'-O-demethylsordarin (rxn48680)